# 3-Hydroxy-3-methylglutaryl-coenzyme A reductase 1 (3-hydroxy-3-methylglutaryl-coenzyme A reductase 1, HMG1, UniProt P14891)

Organism: Arabidopsis thaliana
EC: 1.1.1.34

## Function
Catalyzes the synthesis of mevalonate, the specific precursor of all isoprenoid compounds present in plants.

## Reactions catalysed
3-Hydroxy-3-methylglutaryl-CoA + 2 NADPH + 2 Hydrogen Ion => Mevalonic acid + Coenzyme A + 2 NADP